Organism: Homo sapiens
Source: TRRUST v2
Content: regulatory links found by sentence-based text mining and checked by hand

Activated targets (1):
- IGH (immunoglobulin heavy locus): PMID 18981111

Targets, direction not stated (2):
- CDKN1A (cyclin dependent kinase inhibitor 1A): PMID 21900401
- SMAD3 (SMAD family member 3): PMID 21900401

Transcription factor: ARID1A (AT-rich interaction domain 1A)
